HMGN2 (high mobility group nucleosomal binding domain 2)
Signalling relations curated in SPIKE. Organism: Homo sapiens.

Downstream: HMGN2 inhibits (-) SWI/SNF, acting on PBRM1 [Rattner 2009, PMID 19524541]
Interacts with: HMGN1 (IP) [PMID 16189514]; GRB2 [PMID 17474147]